lta4h (ZFIN:ZDB-GENE-040426-2477)
GO-CAM causal activity model. Organism: Danio rerio.

Annotated activities:
- lta4h acts causally upstream of or within inflammatory response [PMID 20211140]
- lta4h acts causally upstream of or within response to bacterium [PMID 28658259]
- lta4h acts causally upstream of or within neutrophil chemotaxis [PMID 25582859]
- lta4h acts causally upstream of or within epiboly involved in gastrulation with mouth forming second [PMID 25738285]